# nitrite reductase (NAD(P)H)
KEGG ortholog K17877
Symbol: NIT-6
EC: 1.7.1.4

[Reactions catalysed]
  Ammonia + 3 NAD+ + 2 H2O <=> Nitrite + 3 NADH + 3 H+ (R00787)
  Ammonia + 3 NADP+ + 2 H2O <=> Nitrite + 3 NADPH + 3 H+ (R00789)

[Pathways]
  Nitrogen metabolism (map00910)
  Metabolic pathways (map01100)
  Microbial metabolism in diverse environments (map01120)
  Nitrogen cycle (map01310)

[Modules]
  Assimilatory nitrate reduction, nitrate => ammonia (M00531)

[Functional classification]
  Enzymes > 1. Oxidoreductases > 1.7  Acting on other nitrogenous compounds as donors > 1.7.1  With NAD+ or NADP+ as acceptor > 1.7.1.4  nitrite reductase [NAD(P)H]

[Cross-references]
  GO: 0008942

[References]
  Exley GE et al. Molecular cloning, characterization, and nucleotide sequence of nit-6, the structural gene for nitrite reductase in Neurospora crassa. J Bacteriol 175:2379-92 (1993) PMID:8096840
